EC 1.1.1.234: flavanone 4-reductase (BRENDA)
Reaction: (2S)-Flavan-4-ol + NADP+ = (2S)-flavanone + NADPH + H+
Class: Oxidoreductases > Acting on the CH-OH group of donors > With NAD+ or NADP+ as acceptor
Synonyms: 3-deoxyanthocyanidin synthase, FNR, Sb06g029550, Sb06g029550 protein
KEGG pathways: Flavonoid biosynthesis
MetaCyc pathways: apigeninidin 5-O-glucoside biosynthesis; luteolinidin 5-O-glucoside biosynthesis

Protein:
- strain "Heklua"; Columnea hybrida, Columnea hybrida Heklua [Stich 1988b]
- strains Pyrodwarf, Conference and Abbe Fetel; Pyrus communis [Fischer 2003]
- strains: Peterson Ac 1355 A-D (sm), al-line, and Pirat; Zea mays [Halbwirth 2003]
- syn. Rechsteineria cardinalis, strain " Feuerschein"; Sinningia cardinalis [Stich 1988a]
- DFR (A5Z0G1) (gene SmDFR); Saussurea medusa [Li 2012]
- DFR (Q9XES5) (strains M9 and Weirouge); Malus domestica [Fischer 2003]
- SORBI_3006G226800 (C5YGL7) (cultivars #7, M36001, and Nakei); Sorghum bicolor [Mizuno 2016]
- SORBI_3006G226800 (C5YGL7) (purple Nakei-MS3B (PP) and tan Greenleaf (pp) cultivars); Sorghum bicolor [Kawahigashi 2016]

Reaction and mechanism:
- (2S)-flavan-4-ol + NADP+ = (2S)-flavanone + NADPH + H+ (enzyme acts as flavone 4-reductase as well as dihydroflavonol 4-reductase); Pyrus communis, Malus domestica, Zea mays [Fischer 2003, Halbwirth 2003]

Natural substrates and products:
- the enzyme also catalyzes the reduction of dihydroflavonols to leucoanthocyanins, SmDFR can readily reduce dihydroquercetin and dihydrokampferol, as a dihydroflavonol 4-reductase, DFR, EC 1.1.1.219, but it cannot reduce dihydromyricetin; Saussurea medusa [Li 2012]
- (2S)-eriodictyol + NADPH -> luteoforol + NADP+ (reaction provides precursors for the synthesis of 3-deoxyanthocyanidins); Zea mays [Halbwirth 2003]
- (2S)-eriodictyol + NADPH -> luteoforol + NADP+ (reaction provides precursors for the synthesis of 3-deoxyanthocyanidins; product: reaction provides precursors for the synthesis of 3-deoxyanthocyanidins); Pyrus communis, Malus domestica [Fischer 2003]
- (2S)-flavan-4-ol + NADP+ -> (2S)-flavanone + NADPH + H+; Sorghum bicolor [Mizuno 2016, Kawahigashi 2016]
- (2S)-flavanone + NADPH -> (2S)-flavan-4-ol + NADP+ (involved in the biosynthesis of 3-deoxyanthocyanidines such as apigeninidin or luteolinidin, from (2S)-flavanones naringenin or eriodictyol); Sinningia cardinalis, Columnea hybrida, Columnea hybrida Heklua [Stich 1988a, Stich 1988b]
- (2S)-flavanone + NADPH -> (2S)-flavan-4-ol + NADP+ (reaction provides precursors for the synthesis of 3-deoxyanthocyanidins); Pyrus communis, Malus domestica, Zea mays [Fischer 2003, Halbwirth 2003]
- (2S)-naringenin + NADPH + H+ -> apiforol + NADP+; Pyrus communis, Malus domestica [Fischer 2003]
- (2S)-naringenin + NADPH + H+ -> apiforol + NADP+ (reaction provides precursors for the synthesis of 3-deoxyanthocyanidins); Zea mays [Halbwirth 2003]
- eriodictyol + NADP+ -> luteoforol + NADPH + H+; Sorghum bicolor [Mizuno 2016]
- naringenin + NADPH + H+ -> apiforol + NADP+; Sorghum bicolor [Mizuno 2016]

Substrates and products:
- as dihydroxyflavonols, such as dihydrokaempferol, dihydroquercetin and dihydromyricetin are substrates for the Sinningia enzyme preparation, too, the enzyme might be identical with dihydroflavonol-4-reductase; Sinningia cardinalis [Stich 1988a]
- enzyme FNR converts flavanones to flavan-4-ols; Sorghum bicolor [Mizuno 2016]
- enzyme also acts on 5-deoxydihydroflavonols; Zea mays [Halbwirth 2003]
- the reaction mixtures are acid-treated to convert the direct reaction products, flavan-3,4-diol, and flavan-4-ol, to their respective anthocyanidin or 3-deoxyanthocyanidins, and analyzed by LC-MS/MS; Sorghum bicolor [Kawahigashi 2016]
- (2S)-eriodictyol + NADPH + H+ -> luteoforol + NADP+; Saussurea medusa [Li 2012]
- (2S)-eriodictyol + NADPH -> luteoforol + NADP+; Sinningia cardinalis, Columnea hybrida, Columnea hybrida Heklua, Pyrus communis, Malus domestica, Zea mays [Stich 1988a, Stich 1988b, Fischer 2003, Halbwirth 2003]
- (2S)-flavanone + NADPH -> (2S)-flavan-4-ol + NADP+; Pyrus communis, Malus domestica, Zea mays [Fischer 2003, Halbwirth 2003]
- (2S)-naringenin + NADPH + H+ -> apiforol + NADP+; Sinningia cardinalis, Columnea hybrida, Columnea hybrida Heklua, Zea mays [Stich 1988a, Stich 1988b, Halbwirth 2003]
- 5,7,3',4',5'-pentahydroxyflavanone + NADPH -> 5,7,3',4',5'-pentahydroxyflavan-4-ol + NADP+; Sinningia cardinalis [Stich 1988a]
- eriodictyol + NADP+ -> luteoforol + NADPH + H+ (recombinant Sb06g029550 protein); Sorghum bicolor [Kawahigashi 2016]
- naringenin + NADPH + H+ -> apiforol + NADP+ (recombinant Sb06g029550 protein; product: apiforol is converted to apigeninidin with Nar + protein + HCl treatment); Sorghum bicolor [Kawahigashi 2016]

Cofactors:
- no cofactors are FAD, FMN or tetrahydropterin, with or without NADPH; Sinningia cardinalis [Stich 1988a]
- NADH (77% as active as NADPH); Sinningia cardinalis [Stich 1988a]
- NADH (can partially replace for NADPH); Zea mays [Halbwirth 2003]
- NADP+; Sorghum bicolor [Mizuno 2016, Kawahigashi 2016]
- NADPH; Pyrus communis, Malus domestica, Zea mays, Saussurea medusa [Fischer 2003, Halbwirth 2003, Li 2012]
- NADPH (required); Sinningia cardinalis, Columnea hybrida [Stich 1988a, Stich 1988b]

Inhibitors (-):
- no inhibition by KCN, EDTA, diethyl dithiocarbamate, phenanthroline or N-ethylmaleimide, 2 mM each; Sinningia cardinalis [Stich 1988a]
- 1,10-phenanthroline (slight inhibition at 1 mM, 50-70% inhibition at 5 mM); Zea mays [Halbwirth 2003]
- glycerol (10% v/v, complete irreversible inactivation); Sinningia cardinalis [Stich 1988a]
- naringenin (above 0.1 mM); Sinningia cardinalis [Stich 1988a]
- p-chloromercuribenzoate (0.5 mM); Sinningia cardinalis [Stich 1988a]
- p-hydroxymercuribenzoate (complete inhibition at 1 mM); Zea mays [Halbwirth 2003]
- sucrose (20% w/v, complete irreversible inactivation); Sinningia cardinalis [Stich 1988a]

KM:
- 0.021-0.023 mM for (2S)-naringenin; Sinningia cardinalis [Stich 1988a]

Specific activity:
- 0.0009 µmol/min/mg; Columnea hybrida [Stich 1988b]
- 0.015 µmol/min/mg; Sinningia cardinalis [Stich 1988a]

Function:
- homology modeling on the basis of the crystal structure of grape dihydroflavonol 4-reductase, PDB ID 3C1T; Sorghum bicolor [Kawahigashi 2016]
- evolution (the enzyme belongs to the plant DFR superfamily, phylogenetic analysis); Saussurea medusa [Li 2012]
- malfunction (Sorghums with a tan injury response have non-functional FNR alleles (p). The FNR gene of cultivar M36001 has an insertion in the coding region. Sorghums with a tan injury response have lower levels of flavan-4-ols (precursors of apigeninidin and luteolinidin-apiforol and luteoforol, respectively) than do sorghums with a purple or red injury response and are unable to synthesize 3-deoxyanthocyanidins); Sorghum bicolor [Mizuno 2016]
- metabolism (the DFR gene is a key gene late in the flavonoid biosynthesis pathway, overview. The enzyme posesses flavanone 4-reductase activity and also is a key enzyme in the biosynthesis of anthocyanidins, proanthocyanidins, and other flavonoids); Saussurea medusa [Li 2012]
- metabolism (the enzyme, encoded by gene Sb06g029550, is involved in the 3-deoxyanthocyanidin synthesis pathway); Sorghum bicolor [Kawahigashi 2016]
- physiological function (the enzyme is of importance in plant development); Saussurea medusa [Li 2012]
- physiological function (the enzyme is responsible for the synthesis of 3-deoxyanthocyanidins. The variation of purple-red-orange is explained by the balance of two 3-deoxyanthocyanidins, uteolinidin and apigeninidin. The balance is controlled by the expression level of flavonoid 3'-hydroxylase (F3'H), which encodes a protein that hydroxylates the 3' position of the B-ring of naringenin to produce a precursor of luteolinidin); Sorghum bicolor [Mizuno 2016]
- physiological function (upon wounding or pathogen invasion, leaves of Sorghum bicolor plants with the P gene turn purple, whereas leaves with the recessive allele turn brown or tan. This purple phenotype is determined by the production of two 3-deoxyanthocyanidins, apigeninidin and luteolinidin, which are not produced by the tan-phenotype plants); Sorghum bicolor [Kawahigashi 2016]

Expression:
- up-regulated (the enzyme is highly induced by cutting stress); Sorghum bicolor [Mizuno 2016]
- up-regulated (the enzyme is highly induced by wounding and pathogen invasion, analysis of 3-deoxyanthocyanidin accumulation); Sorghum bicolor [Kawahigashi 2016]

Localisation:
- soluble; Columnea hybrida [Stich 1988b]

Source tissue:
- expression level of SmDFR is higher in flowers compared with both leaves and roots; Saussurea medusa [Li 2012]
- callus (a red callus line); Saussurea medusa [Li 2012]
- flower; Sinningia cardinalis, Columnea hybrida, Saussurea medusa [Stich 1988a, Stich 1988b, Li 2012]
- leaf; Malus domestica, Saussurea medusa, Sorghum bicolor [Fischer 2003, Li 2012, Mizuno 2016, Kawahigashi 2016]
- leaf (low activity); Pyrus communis [Fischer 2003]
- root; Saussurea medusa [Li 2012]
- silk; Zea mays [Halbwirth 2003]

Variants:
- analysis of Sb06g029550 in four sorghum accessions with the tan phenotype, overview; Sorghum bicolor [Kawahigashi 2016]
- expression of both flavone synthase II (FNSII) and flavonoid 3'-hydroxylase (F3'H) leads to the synthesis of apigenin and luteolin in cultivar #7, and expression of both flavanone 4-reductase and F3'H leads to the synthesis of 3-deoxyanthocyanidins in cultivar Nakei-MS3B; Sorghum bicolor [Mizuno 2016]
- C252Y (cultivar Greenleaf Sb06g029550 has a point mutation that causes the amino acid change); Sorghum bicolor [Kawahigashi 2016]

Subunits:
- x * 40000, recombinant His-tagged enzyme, SDS-PAGE, x * 37800, about, sequence calculation; Sorghum bicolor [Kawahigashi 2016]

Molecular weight:
- 37800 Da; Sorghum bicolor [Kawahigashi 2016]
- 40000 Da; Sorghum bicolor [Kawahigashi 2016]

pH optimum:
- 5.5; Columnea hybrida [Stich 1988b]
- 5.8; Zea mays [Halbwirth 2003]
- 6; Sinningia cardinalis, Pyrus communis, Malus domestica [Stich 1988a, Fischer 2003]
- 7 (assay at); Sorghum bicolor [Kawahigashi 2016]

pH range:
- 4.7-6.9 (about half-maximal activity at pH 4.7 and 6.9); Sinningia cardinalis [Stich 1988a]

Temperature optimum:
- 25 °C; Zea mays [Halbwirth 2003]
- 25 °C (native enzyme); Pyrus communis, Malus domestica [Fischer 2003]
- 30 °C (assay at); Sorghum bicolor [Kawahigashi 2016]
- 40 °C (recombinant enzyme from yeast); Pyrus communis, Malus domestica [Fischer 2003]

Stability:
- freezing fresh flowers in liquid nitrogen and storing them at -80°C enhances extractable activity compared to fresh flowers; Sinningia cardinalis [Stich 1988a]

Cloning:
- expressed in yeast and petunia; Zea mays [Halbwirth 2003]
- expressed in yeast strain InvSc1; Malus domestica [Fischer 2003]
- gene P or Sb06g029550, genetic structure, quantitative RT-PCR enzyme expression analysis; Sorghum bicolor [Mizuno 2016]
- gene P or Sb06g029550, quantitative RT-PCR enzyme expression analysis, genetic mapping, phylogenetic analysis and tree, recombinant expression of His-tagged enzyme in Escherichia coli strain BL21 Star(DE3)pLysS; Sorghum bicolor [Kawahigashi 2016]
- gene SmDFR, DNA and amino acid sequence determination and analysis, phylogenetic analysis, quantitative real-time PCR expression analysis, functional expression in Saccharomyces cerevisiae strain INV Sc1; Saussurea medusa [Li 2012]

Purification:
- recombinant His-tagged enzyme from Escherichia coli strain BL21 Star(DE3)pLysS by nickel affinity chromatography; Sorghum bicolor [Kawahigashi 2016]

Names used:
- 3-deoxyanthocyanidin synthase; Sorghum bicolor [Mizuno 2016, Kawahigashi 2016]
- FNR; Sorghum bicolor [Mizuno 2016, Kawahigashi 2016]
- Sb06g029550; Sorghum bicolor [Mizuno 2016, Kawahigashi 2016]
- Sb06g029550 protein; Sorghum bicolor [Kawahigashi 2016]

References:
[Stich 1988a] Stich, K.; Forkmann, G. Biosynthesis of 3-deoxyanthocyanins with flower extracts from Sinningia cardinalis (1988), Biochemistry, 27, 785-789.
[Stich 1988b] Stich, K.; Forkmann, G. Studies on columnidin biosynthesis with flower extracts from Columnea hybrida (1988), Z. Naturforsch. C, 43, 311-314.
[Fischer 2003] Fischer, T.C.; Halbwirth, H.; Meisel, B.; Stich, K.; Forkmann, G. Molecular cloning, substrate specificity of the functionally expressed dihydroflavonol 4-reductases from Malus domestica and Pyrus communis cultivars and the consequences for flavonoid metabolism (2003), Arch. Biochem. Biophys., 412, 223-230.
[Halbwirth 2003] Halbwirth, H.; Martnes, S.; Wienand, U.; Forkmann, G.; Stich, K. Biochemical formation of anthocyanins in silk tissue of Zea mays (2003), Plant Sci., 164, 489-495.
[Li 2012] Li, H.; Qiu, J.; Chen, F.; Lv, X.; Fu, C.; Zhao, D.; Hua, X.; Zhao, Q. Molecular characterization and expression analysis of dihydroflavonol 4-reductase (DFR) gene in Saussurea medusa (2012), Mol. Biol. Rep., 39, 2991-2999.
[Mizuno 2016] Mizuno, H.; Yazawa, T.; Kasuga, S.; Sawada, Y.; Kanamori, H.; Ogo, Y.; Hirai, M.Y.; Matsumoto, T.; Kawahigashi, H. Expression of flavone synthase II and flavonoid 3'-hydroxylase is associated with color variation in tan-colored injured leaves of Sorghum (2016), Front. Plant Sci., 7, 1718.
[Kawahigashi 2016] Kawahigashi, H.; Kasuga, S.; Sawada, Y.; Yonemaru, J.; Ando, T.; Kanamori, H.; Wu, J.; Mizuno, H.; Momma, M.; Fujimoto, Z.; Hirai, M.Y.; Matsumoto, T. The sorghum gene for leaf color changes upon wounding (P) encodes a flavanone 4-reductase in the 3-deoxyanthocyanidin biosynthesis pathway (2016), G3 (Bethesda), 6, 1439-1447.